Reaction: (E)-4-coumaraldehyde (MNXM4534) [side 1] = (E)-4-coumaraldehyde (MNXM4534) [side 2]
Mass and charge balanced. Transport between compartments.
Compounds:
- (E)-4-coumaraldehyde (MNXM4534; chebi:28353), C9H8O2, charge 0, SMILES O=C/C=C/C1=CC=C(O)C=C1

The same reaction in each source database:
- ModelSEED: p-Coumaraldehyde [inside] = p-Coumaraldehyde [outside]

Names: TR_met432_c_x

Source identifiers: ModelSEED rxn33204
MetaNetX MNXR180283
